O-antigen biosynthesis locus of Escherichia albertii (PUL0448)
============================================================

Experimentally studied polysaccharide utilization locus (dbCAN-PUL).
Substrate: O-antigen
Direction: biosynthesis
Organism: Escherichia albertii
Genome: KY574553, 1-20586
Loci: ARO72797.1-ARO72815.1
Evidence: sequence homology analysis, sugar utilization assay, NMR
PMID: 28672166
CAZyme families: GT4
Paper: Structures and gene clusters of the O-antigens of Escherichia albertii O3, O4, O6, and O7. 28672166, Carbohydr Res. 2017 Sep 8;449:17-22. doi: 10.1016/j.carres.2017.06.008. Epub 2017 Jun 17.

The O-specific polysaccharides (OPSs) called O-antigens were obtained by mild acid degradation of the lipopolysaccharides of Escherichia albertii serotypes O3, O4, O6, and O7 and studied by sugar analysis along with 1D and 2D (1)H and (13)C NMR spectroscopy. The following structure was established for the OPS of E. albertii O4, which, to our knowledge, is unique among known bacterial polysaccharide structures: -->2)-alpha-l-Rhap-(1 --> 2)-alpha-l-Fucp-(1 --> 2)-beta-d-Galp-(1 --> 3)-alpha-d-GalpNAc-(1 --> 3)-beta-d-GlcpNAc-(1--> The OPS structure of the strain of E. albertii O7 studied was identical to that of strain LMG 20973 (= Albert 10457), whose structure has been reported earlier (R. Eserstam et al. Eur. J. Biochem. 269 (2002) 3289-3295). E. albertii O3 and O6 shared the OPS structures with Escherichia coli O181 and O3, respectively, except for the lack of O-acetylation in E. albertii O3, which is present in E. coli O181. The gene clusters driving the O-antigen biosynthesis of the E. albertii strains were sequenced, the genes were annotated by comparison with sequences in the available databases, and the predicted functions of the encoded proteins were found to be consistent with the OPS structures established. In accordance with the relatedness of the OPS structures, the O-antigen gene clusters of E. albertii O3 and O6 contain the same genes and have the same organization as those of E. coli O181 and O3, the entire gene clusters being 83% and 98% identical, respectively.

Genes in order:

ARO72797.1, 1-894 (+)
ARO72798.1, 1264-2349 (+)
ARO72799.1, 2349-3248 (+)
ARO72800.1, 3306-4181 (+)
ARO72801.1, 4311-5429 (+)
ARO72802.1, 5426-6400 (+)
ARO72803.1, 6403-6864 (+): signal transduction protein, NUDIX
ARO72804.1, 6886-8343 (+)
phosphomannomutase, 8378-9757 (+)
ARO72806.1, 9826-10383 (+)
Wzx, 10467-11648 (+)
ARO72808.1, 11635-12360 (+)
Wzy, 12512-13567 (+)
glycosyltransferase, 13603-14505 (+): CAZyme, GT4
glycosyltransferase.CDS, 14548-15309 (+)
glycosyltransferase.CDS.1, 15450-16571 (+)
UDP-galactose-4-epimerase, 16613-17629 (+)
ARO72814.1, 17771-19177 (+)
ARO72815.1, 19420-20586 (+)